ERVH48-1 (Homo sapiens): relations recorded in Comparative Toxicogenomics Database
Pathway Commons computed the links between genes from records about chemicals. Many just mean that two genes share a chemical or a treatment in the cited papers.

ERVH48-1 has its expression controlled by NOG [PMID 27188386].
ERVH48-1 is affected by belinostat [PMID 26272509, 27188386]; benzo[a]pyrene [PMID 22316170]; copper(II) sulfate [PMID 19549813]; dorsomorphin [PMID 27188386]; entinostat [PMID 26272509, 27188386]; methylmercury chloride [PMID 23179753]; panobinostat [PMID 26272509, 27188386]; sodium arsenite [PMID 25879800]; trichostatin A [PMID 26272509, 27188386]; tris(2-butoxyethyl) phosphate [PMID 29024780]; valproic acid [PMID 23179753, 24383497, 26272509, 27188386].